1,6-anhydro-N-acetylmuramate degradation in Neisseria meningitidis serogroup B (strain ATCC BAA-335 / MC58)

Class: Amino-sugar metabolism

Member: Anhydro-N-acetylmuramic acid kinase, gene anmK (NMB0377), UniProt Q9K118, EC 2.7.1.170
  1,6-anhydro-N-acetyl-beta-muramate + ATP + H2O = N-acetyl-D-muramate 6-phosphate + ADP + H(+) [RHEA:24952]
  Function: Catalyzes the specific phosphorylation of 1,6-anhydro-N-acetylmuramic acid (anhMurNAc) with the simultaneous cleavage of the 1,6-anhydro ring, generating MurNAc-6-P. Is required for the utilization of anhMurNAc either imported from the medium or derived from its own cell wall murein, and thus plays a role in cell wall recycling.
  Evidence for the pathway: by sequence model
